Target: TOM1
Organism: Homo sapiens
Identifier: O60784
Protein name: Target of Myb1 membrane trafficking protein

Regulation collected from pathway and interaction resources:
Signalling regulators without a cited paper, each activates TOM1: CEBPA, CEBPB, CEBPD, MYB [Wang]
AR (Androgen receptor) regulates transcription of TOM1 [HTRIdb; PMID 20610535]
CREB1 (Cyclic AMP-responsive element-binding protein 1) induces transcription of TOM1 [TFactS; PMID 14973073]
Transcription factors without a cited paper, each regulates transcription of TOM1: ETS1 [PAZAR, RegNetwork, TRED, DoRothEA confidence A]
hsa-miR-126 targets the mRNA of TOM1 [miRTarBase, miRecords; PMID 20083669]
Binding partners, no direction known: CLTC [BioGRID, HPRD; PMID 15657082, 14563850]; EEA1 [HPRD, SPIKE; PMID 14613930, 17145710]; HGS [DOMINO, SPIKE; PMID 15611048]; MYO6 [HINT, Lit-BM-17; PMID 23023224, 31371777, 35271311]; TOLLIP [DIP, HINT, HPRD, HuRI, IntAct, Lit-BM-17, SPIKE; PMID 26320582, 14563850, 15047686, 33961781, 35271311, 25416956, 31515488, 16412388, 16713569]; UBA52 [DIP, HINT; PMID 26320582, 16199040]; UBC [BioGRID, DIP, HINT, Lit-BM-17, SPIKE; PMID 31350523, 26320582, 15047686, 16199040, 23314748, 28190767, 17550899]; ZFYVE16 [HINT, HPRD, IntAct, Lit-BM-17; PMID 14613930, 33961781]

Intercellular roles and location: intracellular
NetPath pathways: Epidermal growth factor receptor (EGFR)